Ortholog: transcription factor 4/12
KEGG ortholog K15603
Symbol: TCF4_12

Diseases
  Hypogonadotropic hypogonadism (H00255)
  Pitt-Hopkins syndrome (H00756)
  Fuchs corneal dystrophy (H00960)
  Craniosynostoses (H02160)

Functional classification
  KEGG Orthology (KO) > Brite Hierarchies > Protein families: genetic information processing > Transcription factors
  Transcription factors > Eukaryotic type > Basic helix-loop-helix (bHLH) > Ubiquitous (class A) factors

Genes in model organisms
  Homo sapiens (human): TCF4, TCF12
  Mus musculus (house mouse): Tcf12, Tcf4
  Drosophila melanogaster (fruit fly): da
  Caenorhabditis elegans (nematode): hlh-2
  Rattus norvegicus (rat): Tcf12, Tcf4
  Danio rerio (zebrafish): tcf12

References
  Corneliussen B et al. Helix-loop-helix transcriptional activators bind to a sequence in glucocorticoid response elements of retrovirus enhancers. J Virol 65:6084-93 (1991) PMID:1681116
  Hu JS et al. HEB, a helix-loop-helix protein related to E2A and ITF2 that can modulate the DNA-binding ability of myogenic regulatory factors. Mol Cell Biol 12:1031-42 (1992) PMID:1312219
  Arce L et al. Diversity of LEF/TCF action in development and disease. Oncogene 25:7492-504 (2006) doi:10.1038/sj.onc.1210056
